1-Methyl-4-phenyl-1,2,3,6-tetrahydropyridine (part 6 of 8)
Mus musculus, Comparative Toxicogenomics Database, MeSH D015632

- [Caffeine co-treated with 1-Methyl-4-phenyl-1,2,3,6-tetrahydropyridine] results in increased expression of UBB mRNA (PMID 20230807)
- [Nicotine co-treated with 1-Methyl-4-phenyl-1,2,3,6-tetrahydropyridine] results in increased expression of UBB mRNA (PMID 20230807)
- Nicotine inhibits the reaction [1-Methyl-4-phenyl-1,2,3,6-tetrahydropyridine results in increased expression of UBB mRNA] (PMID 20230807)
- [Caffeine co-treated with 1-Methyl-4-phenyl-1,2,3,6-tetrahydropyridine] results in increased expression of UBC mRNA (PMID 20230807)
- Caffeine inhibits the reaction [1-Methyl-4-phenyl-1,2,3,6-tetrahydropyridine results in decreased expression of UBC mRNA] (PMID 20230807)
- [Nicotine co-treated with 1-Methyl-4-phenyl-1,2,3,6-tetrahydropyridine] results in increased expression of UBC mRNA (PMID 20230807)
- Nicotine inhibits the reaction [1-Methyl-4-phenyl-1,2,3,6-tetrahydropyridine results in decreased expression of UBC mRNA] (PMID 20230807)
- [Caffeine co-treated with 1-Methyl-4-phenyl-1,2,3,6-tetrahydropyridine] results in decreased expression of UBE2D2 mRNA (PMID 20230807)
- Caffeine inhibits the reaction [1-Methyl-4-phenyl-1,2,3,6-tetrahydropyridine results in decreased expression of UBE2D2 mRNA] (PMID 20230807)
- [Nicotine co-treated with 1-Methyl-4-phenyl-1,2,3,6-tetrahydropyridine] results in decreased expression of UBE2D2 mRNA (PMID 20230807)
- Nicotine inhibits the reaction [1-Methyl-4-phenyl-1,2,3,6-tetrahydropyridine results in decreased expression of UBE2D2 mRNA] (PMID 20230807)
- [Caffeine co-treated with 1-Methyl-4-phenyl-1,2,3,6-tetrahydropyridine] results in decreased expression of UCHL1 mRNA (PMID 20230807)
- Caffeine inhibits the reaction [1-Methyl-4-phenyl-1,2,3,6-tetrahydropyridine results in decreased expression of UCHL1 mRNA] (PMID 20230807)
- [Nicotine co-treated with 1-Methyl-4-phenyl-1,2,3,6-tetrahydropyridine] results in decreased expression of UCHL1 mRNA (PMID 20230807)
- Nicotine inhibits the reaction [1-Methyl-4-phenyl-1,2,3,6-tetrahydropyridine results in decreased expression of UCHL1 mRNA] (PMID 20230807)
- UCHL1 protein results in decreased susceptibility to 1-Methyl-4-phenyl-1,2,3,6-tetrahydropyridine (PMID 23643664)
- [Caffeine co-treated with 1-Methyl-4-phenyl-1,2,3,6-tetrahydropyridine] results in increased expression of UROS mRNA (PMID 20230807)
- Caffeine inhibits the reaction [1-Methyl-4-phenyl-1,2,3,6-tetrahydropyridine results in decreased expression of UROS mRNA] (PMID 20230807)
- [Nicotine co-treated with 1-Methyl-4-phenyl-1,2,3,6-tetrahydropyridine] results in increased expression of UROS mRNA (PMID 20230807)
- Nicotine inhibits the reaction [1-Methyl-4-phenyl-1,2,3,6-tetrahydropyridine results in decreased expression of UROS mRNA] (PMID 20230807)
- [Nicotine co-treated with 1-Methyl-4-phenyl-1,2,3,6-tetrahydropyridine] results in decreased expression of VPS28 mRNA (PMID 20230807)
- Nicotine inhibits the reaction [1-Methyl-4-phenyl-1,2,3,6-tetrahydropyridine results in decreased expression of VPS28 mRNA] (PMID 20230807)
- [Caffeine co-treated with 1-Methyl-4-phenyl-1,2,3,6-tetrahydropyridine] results in increased expression of VPS41 mRNA (PMID 20230807)
- Caffeine inhibits the reaction [1-Methyl-4-phenyl-1,2,3,6-tetrahydropyridine results in increased expression of VPS41 mRNA] (PMID 20230807)
- [Nicotine co-treated with 1-Methyl-4-phenyl-1,2,3,6-tetrahydropyridine] results in decreased expression of VPS41 mRNA (PMID 20230807)
- Nicotine inhibits the reaction [1-Methyl-4-phenyl-1,2,3,6-tetrahydropyridine results in increased expression of VPS41 mRNA] (PMID 20230807)
- [Caffeine co-treated with 1-Methyl-4-phenyl-1,2,3,6-tetrahydropyridine] results in increased expression of WBP4 mRNA (PMID 20230807)
- Caffeine inhibits the reaction [1-Methyl-4-phenyl-1,2,3,6-tetrahydropyridine results in increased expression of WBP4 mRNA] (PMID 20230807)
- [Nicotine co-treated with 1-Methyl-4-phenyl-1,2,3,6-tetrahydropyridine] results in decreased expression of WBP4 mRNA (PMID 20230807)
- Nicotine inhibits the reaction [1-Methyl-4-phenyl-1,2,3,6-tetrahydropyridine results in increased expression of WBP4 mRNA] (PMID 20230807)

Effects on cell and tissue processes:
- 1-Methyl-4-phenyl-1,2,3,6-tetrahydropyridine results in decreased acetylcholinesterase activity, in Corpus Striatum (PMID 30529163)
- 1-Methyl-4-phenyl-1,2,3,6-tetrahydropyridine results in decreased activation of protein kinase B activity, in Pars Compacta, Dopaminergic Neurons (PMID 28185818)
- amentoflavone inhibits the reaction [1-Methyl-4-phenyl-1,2,3,6-tetrahydropyridine results in decreased activation of protein kinase B activity], in Pars Compacta, Dopaminergic Neurons (PMID 28185818)
- 1-Methyl-4-phenyl-1,2,3,6-tetrahydropyridine affects adult locomotory behavior (PMID 30195017)
- TGM2 protein affects the reaction [1-Methyl-4-phenyl-1,2,3,6-tetrahydropyridine affects adult locomotory behavior] (PMID 30195017)
- 1-Methyl-4-phenyl-1,2,3,6-tetrahydropyridine results in increased apoptotic chromosome condensation, in Substantia Nigra, Neurons (PMID 29071302)
- 1-Methyl-4-phenyl-1,2,3,6-tetrahydropyridine results in increased apoptotic process (PMID 24095822)
- 1-Methyl-4-phenyl-1,2,3,6-tetrahydropyridine results in increased apoptotic process, in Substantia Nigra, Cells (PMID 24607817, 29071302)
- 1-Methyl-4-phenyl-1,2,3,6-tetrahydropyridine results in increased apoptotic process, in Brain, Pars Compacta, Dopaminergic Neurons (PMID 23201480)
- 1-Methyl-4-phenyl-1,2,3,6-tetrahydropyridine results in increased apoptotic process, in Hippocampus, Neurons (PMID 33368846)
- 1-Methyl-4-phenyl-1,2,3,6-tetrahydropyridine results in increased apoptotic process, in Substantia Nigra (PMID 32968928)
- HOTAIR affects the reaction [1-Methyl-4-phenyl-1,2,3,6-tetrahydropyridine results in increased apoptotic process], in Substantia Nigra (PMID 32968928)
- mangiferin inhibits the reaction [1-Methyl-4-phenyl-1,2,3,6-tetrahydropyridine results in increased apoptotic process] (PMID 24095822)
- Silymarin inhibits the reaction [1-Methyl-4-phenyl-1,2,3,6-tetrahydropyridine results in increased apoptotic process], in Substantia Nigra, Cells (PMID 24607817)
- 1-Methyl-4-phenyl-1,2,3,6-tetrahydropyridine results in increased astrocyte activation, in Substantia Nigra, Astrocytes (PMID 38629493)
- [1-Methyl-4-phenyl-1,2,3,6-tetrahydropyridine results in increased astrocyte activation] which results in increased expression of GFAP protein, in Substantia Nigra, Astrocytes (PMID 38629493)
- Vincamine inhibits the reaction [[1-Methyl-4-phenyl-1,2,3,6-tetrahydropyridine results in increased astrocyte activation] which results in increased expression of GFAP protein], in Substantia Nigra, Astrocytes (PMID 38629493)
- 1-Methyl-4-phenyl-1,2,3,6-tetrahydropyridine results in decreased behavior (PMID 27235848)
- 3-(1-azepanylsulfonyl)-N-(3-bromphenyl)benzamide inhibits the reaction [1-Methyl-4-phenyl-1,2,3,6-tetrahydropyridine results in decreased behavior] (PMID 27235848)
- 1-Methyl-4-phenyl-1,2,3,6-tetrahydropyridine results in decreased bone trabecula morphogenesis, in Femur (PMID 30529163)
- 1-Methyl-4-phenyl-1,2,3,6-tetrahydropyridine results in decreased bone trabecula morphogenesis, in Tibia (PMID 30529163)
- 1-Methyl-4-phenyl-1,2,3,6-tetrahydropyridine results in decreased bone trabecula morphogenesis, in Lumbar Vertebrae (PMID 30529163)
- 1-Methyl-4-phenyl-1,2,3,6-tetrahydropyridine results in increased cell activation, in Substantia Nigra, Microglia (PMID 23562983)
- Levodopa inhibits the reaction [1-Methyl-4-phenyl-1,2,3,6-tetrahydropyridine results in increased cell activation], in Substantia Nigra, Microglia (PMID 23562983)
- Minocycline inhibits the reaction [1-Methyl-4-phenyl-1,2,3,6-tetrahydropyridine results in increased cell activation], in Substantia Nigra, Microglia (PMID 23562983)
- tetrakis(N-methyl-4-pyridiniumyl)porphine manganese(III) complex inhibits the reaction [1-Methyl-4-phenyl-1,2,3,6-tetrahydropyridine results in increased cell activation], in Substantia Nigra, Microglia (PMID 23562983)
- 1-Methyl-4-phenyl-1,2,3,6-tetrahydropyridine results in increased cell death, in Substantia Nigra (PMID 16515773)
- 1-Methyl-4-phenyl-1,2,3,6-tetrahydropyridine results in increased cell death, in Substantia Nigra, Neurons (PMID 18535749, 24991814)
- 1-Methyl-4-phenyl-1,2,3,6-tetrahydropyridine results in increased cell death, in Substantia Nigra, Dopaminergic Neurons (PMID 22891246, 25106480, 25263579)
- 1-Methyl-4-phenyl-1,2,3,6-tetrahydropyridine results in increased cell death, in Corpus Striatum, Neurons (PMID 18535749)
- 1-Methyl-4-phenyl-1,2,3,6-tetrahydropyridine results in increased cell death, in Cerebral Cortex, Astrocytes (PMID 28978077)
- 1-Methyl-4-phenyl-1,2,3,6-tetrahydropyridine results in increased cell death, in Brain Stem, Astrocytes (PMID 28978077)
- AM 1241 inhibits the reaction [1-Methyl-4-phenyl-1,2,3,6-tetrahydropyridine results in increased cell death], in Cerebral Cortex, Astrocytes (PMID 28978077)
- AM 1241 inhibits the reaction [1-Methyl-4-phenyl-1,2,3,6-tetrahydropyridine results in increased cell death], in Brain Stem, Astrocytes (PMID 28978077)
- BAG1 protein inhibits the reaction [1-Methyl-4-phenyl-1,2,3,6-tetrahydropyridine results in increased cell death], in Substantia Nigra, Dopaminergic Neurons (PMID 25106480)
- bis(3)-cognitin inhibits the reaction [1-Methyl-4-phenyl-1,2,3,6-tetrahydropyridine results in increased cell death], in Substantia Nigra, Dopaminergic Neurons (PMID 22891246)
- N-(1,3-benzodioxol-5-ylmethyl)-2,6-dichlorobenzamide inhibits the reaction [1-Methyl-4-phenyl-1,2,3,6-tetrahydropyridine results in increased cell death], in Substantia Nigra, Dopaminergic Neurons (PMID 25263579)
- Rifampin inhibits the reaction [1-Methyl-4-phenyl-1,2,3,6-tetrahydropyridine results in increased cell death], in Substantia Nigra (PMID 16515773)
- salvianolic acid B inhibits the reaction [1-Methyl-4-phenyl-1,2,3,6-tetrahydropyridine results in increased cell death], in Substantia Nigra, Neurons (PMID 24991814)
- TGM2 protein affects the reaction [1-Methyl-4-phenyl-1,2,3,6-tetrahydropyridine results in increased cell death], in Substantia Nigra, Dopaminergic Neurons (PMID 30195017)
- 1-Methyl-4-phenyl-1,2,3,6-tetrahydropyridine results in decreased cell population proliferation, in Embryonic Structures, Mesencephalon, Dopaminergic Neurons, Cells, Cultured (PMID 23933227)
- 1-Methyl-4-phenyl-1,2,3,6-tetrahydropyridine results in decreased cell population proliferation, in Dopaminergic Neurons (PMID 24995576, 25064079)
- 1-Methyl-4-phenyl-1,2,3,6-tetrahydropyridine results in decreased cell population proliferation, in Substantia Nigra, Dopaminergic Neurons (PMID 25248837)
- 1-Methyl-4-phenyl-1,2,3,6-tetrahydropyridine results in decreased cell population proliferation, in Brain, Microvessels (PMID 25248837)
- 1-Methyl-4-phenyl-1,2,3,6-tetrahydropyridine results in decreased cell population proliferation, in Lumbar Vertebrae, Cancellous Bone, Osteocytes (PMID 30529163)
- CNB 001 inhibits the reaction [1-Methyl-4-phenyl-1,2,3,6-tetrahydropyridine results in decreased cell population proliferation], in Dopaminergic Neurons (PMID 24995576)
- [Nicotine co-treated with Polylactic Acid-Polyglycolic Acid Copolymer] inhibits the reaction [1-Methyl-4-phenyl-1,2,3,6-tetrahydropyridine results in decreased cell population proliferation], in Embryonic Structures, Mesencephalon, Dopaminergic Neurons, Cells, Cultured (PMID 23933227)
- Nicotine inhibits the reaction [1-Methyl-4-phenyl-1,2,3,6-tetrahydropyridine results in decreased cell population proliferation], in Embryonic Structures, Mesencephalon, Dopaminergic Neurons, Cells, Cultured (PMID 23933227)
- Probenecid promotes the reaction [1-Methyl-4-phenyl-1,2,3,6-tetrahydropyridine results in decreased cell population proliferation], in Dopaminergic Neurons (PMID 25064079)
- SLC22A1 protein affects the reaction [1-Methyl-4-phenyl-1,2,3,6-tetrahydropyridine results in decreased cell population proliferation], in Brain, Microvessels (PMID 25248837)
- SLC22A2 protein affects the reaction [1-Methyl-4-phenyl-1,2,3,6-tetrahydropyridine results in decreased cell population proliferation], in Brain, Microvessels (PMID 25248837)
- 1-Methyl-4-phenyl-1,2,3,6-tetrahydropyridine results in decreased cell proliferation in midbrain, in Pars Compacta, Dopaminergic Neurons (PMID 22511790)
- PARK7 protein inhibits the reaction [1-Methyl-4-phenyl-1,2,3,6-tetrahydropyridine results in decreased cell proliferation in midbrain], in Pars Compacta, Dopaminergic Neurons (PMID 22511790)
- PARK7 protein inhibits the reaction [[PINK1 protein affects the susceptibility to 1-Methyl-4-phenyl-1,2,3,6-tetrahydropyridine] which affects cell proliferation in midbrain], in Pars Compacta, Dopaminergic Neurons (PMID 22511790)
- PINK1 protein affects the reaction [1-Methyl-4-phenyl-1,2,3,6-tetrahydropyridine results in decreased cell proliferation in midbrain], in Pars Compacta, Dopaminergic Neurons (PMID 22511790)
- [PINK1 protein affects the susceptibility to 1-Methyl-4-phenyl-1,2,3,6-tetrahydropyridine] which affects cell proliferation in midbrain, in Pars Compacta, Dopaminergic Neurons (PMID 22511790)
- PRKN protein affects the reaction [1-Methyl-4-phenyl-1,2,3,6-tetrahydropyridine results in decreased cell proliferation in midbrain], in Pars Compacta, Dopaminergic Neurons (PMID 22511790)
- PRKN protein inhibits the reaction [[PINK1 protein affects the susceptibility to 1-Methyl-4-phenyl-1,2,3,6-tetrahydropyridine] which affects cell proliferation in midbrain], in Pars Compacta, Dopaminergic Neurons (PMID 22511790)
- [1-Methyl-4-phenyl-1,2,3,6-tetrahydropyridine affects cell redox homeostasis] which results in decreased abundance of Malondialdehyde, in Corpus Striatum (PMID 27235848)
- 3-(1-azepanylsulfonyl)-N-(3-bromphenyl)benzamide inhibits the reaction [[1-Methyl-4-phenyl-1,2,3,6-tetrahydropyridine affects cell redox homeostasis] which results in decreased abundance of Malondialdehyde], in Corpus Striatum (PMID 27235848)
- [1-Methyl-4-phenyl-1,2,3,6-tetrahydropyridine co-treated with Probenecid] results in decreased cellular component maintenance, in Corpus Striatum, Presynaptic Terminals (PMID 28807673)
- Cannabidiol promotes the reaction [[1-Methyl-4-phenyl-1,2,3,6-tetrahydropyridine co-treated with Probenecid] results in decreased cellular component maintenance], in Corpus Striatum, Presynaptic Terminals (PMID 28807673)
- 1-Methyl-4-phenyl-1,2,3,6-tetrahydropyridine affects cellular response to oxidative stress (PMID 24095822)
- mangiferin inhibits the reaction [1-Methyl-4-phenyl-1,2,3,6-tetrahydropyridine affects cellular response to oxidative stress] (PMID 24095822)
- 1-Methyl-4-phenyl-1,2,3,6-tetrahydropyridine results in increased cytokine production involved in inflammatory response, in Mesencephalon (PMID 37741537)
- [1-Methyl-4-phenyl-1,2,3,6-tetrahydropyridine results in increased cytokine production involved in inflammatory response] which results in increased expression of IL6 mRNA, in Mesencephalon (PMID 37741537)
- [1-Methyl-4-phenyl-1,2,3,6-tetrahydropyridine results in increased cytokine production involved in inflammatory response] which results in increased expression of NOS2 mRNA, in Mesencephalon (PMID 37741537)
- [1-Methyl-4-phenyl-1,2,3,6-tetrahydropyridine results in increased cytokine production involved in inflammatory response] which results in increased expression of PTGS2 mRNA, in Mesencephalon (PMID 37741537)
- [1-Methyl-4-phenyl-1,2,3,6-tetrahydropyridine results in increased cytokine production involved in inflammatory response] which results in increased expression of TNF mRNA, in Mesencephalon (PMID 37741537)
- sophoricoside inhibits the reaction [[1-Methyl-4-phenyl-1,2,3,6-tetrahydropyridine results in increased cytokine production involved in inflammatory response] which results in increased expression of IL6 mRNA], in Mesencephalon (PMID 37741537)
- sophoricoside inhibits the reaction [[1-Methyl-4-phenyl-1,2,3,6-tetrahydropyridine results in increased cytokine production involved in inflammatory response] which results in increased expression of NOS2 mRNA], in Mesencephalon (PMID 37741537)
- sophoricoside inhibits the reaction [[1-Methyl-4-phenyl-1,2,3,6-tetrahydropyridine results in increased cytokine production involved in inflammatory response] which results in increased expression of PTGS2 mRNA], in Mesencephalon (PMID 37741537)
- sophoricoside inhibits the reaction [[1-Methyl-4-phenyl-1,2,3,6-tetrahydropyridine results in increased cytokine production involved in inflammatory response] which results in increased expression of TNF mRNA], in Mesencephalon (PMID 37741537)
- 1-Methyl-4-phenyl-1,2,3,6-tetrahydropyridine results in increased detection of oxidative stress, in Substantia Nigra (PMID 38016618, 38629493)
- [1-Methyl-4-phenyl-1,2,3,6-tetrahydropyridine results in increased detection of oxidative stress] which results in decreased abundance of Glutathione, in Substantia Nigra (PMID 38629493)
- [1-Methyl-4-phenyl-1,2,3,6-tetrahydropyridine results in increased detection of oxidative stress] which results in increased abundance of Malondialdehyde, in Substantia Nigra (PMID 38016618, 38629493)
- [1-Methyl-4-phenyl-1,2,3,6-tetrahydropyridine results in increased detection of oxidative stress] which results in increased abundance of Nitric Oxide, in Substantia Nigra (PMID 38016618)
- [1-Methyl-4-phenyl-1,2,3,6-tetrahydropyridine results in increased detection of oxidative stress] which results in increased abundance of Reactive Oxygen Species, in Substantia Nigra (PMID 38629493)
- baicalin inhibits the reaction [[1-Methyl-4-phenyl-1,2,3,6-tetrahydropyridine results in increased detection of oxidative stress] which results in increased abundance of Malondialdehyde], in Substantia Nigra (PMID 38016618)
- baicalin inhibits the reaction [[1-Methyl-4-phenyl-1,2,3,6-tetrahydropyridine results in increased detection of oxidative stress] which results in increased abundance of Nitric Oxide], in Substantia Nigra (PMID 38016618)
- Vincamine inhibits the reaction [[1-Methyl-4-phenyl-1,2,3,6-tetrahydropyridine results in increased detection of oxidative stress] which results in decreased abundance of Glutathione], in Substantia Nigra (PMID 38629493)
- Vincamine inhibits the reaction [[1-Methyl-4-phenyl-1,2,3,6-tetrahydropyridine results in increased detection of oxidative stress] which results in increased abundance of Malondialdehyde], in Substantia Nigra (PMID 38629493)
- Vincamine inhibits the reaction [[1-Methyl-4-phenyl-1,2,3,6-tetrahydropyridine results in increased detection of oxidative stress] which results in increased abundance of Reactive Oxygen Species], in Substantia Nigra (PMID 38629493)
- 1-Methyl-4-phenyl-1,2,3,6-tetrahydropyridine results in decreased directional locomotion (PMID 24991814)
- salvianolic acid B inhibits the reaction [1-Methyl-4-phenyl-1,2,3,6-tetrahydropyridine results in decreased directional locomotion] (PMID 24991814)
- 1-Methyl-4-phenyl-1,2,3,6-tetrahydropyridine results in decreased dopamine biosynthetic process, in Corpus Striatum (PMID 10318960, 23562983, 27277809)
- 1-Methyl-4-phenyl-1,2,3,6-tetrahydropyridine results in decreased dopamine biosynthetic process, in Brain (PMID 27182044)
- 1-Methyl-4-phenyl-1,2,3,6-tetrahydropyridine results in decreased dopamine biosynthetic process (PMID 27044752)
- citraconic acid inhibits the reaction [1-Methyl-4-phenyl-1,2,3,6-tetrahydropyridine results in decreased dopamine biosynthetic process], in Corpus Striatum (PMID 27277809)
- CSF3 protein inhibits the reaction [1-Methyl-4-phenyl-1,2,3,6-tetrahydropyridine results in decreased dopamine biosynthetic process] (PMID 27044752)
- Dimethyl Fumarate inhibits the reaction [1-Methyl-4-phenyl-1,2,3,6-tetrahydropyridine results in decreased dopamine biosynthetic process], in Corpus Striatum (PMID 27277809)
- Levodopa inhibits the reaction [1-Methyl-4-phenyl-1,2,3,6-tetrahydropyridine results in decreased dopamine biosynthetic process], in Corpus Striatum (PMID 23562983)
- NFE2L2 protein affects the reaction [citraconic acid inhibits the reaction [1-Methyl-4-phenyl-1,2,3,6-tetrahydropyridine results in decreased dopamine biosynthetic process]], in Corpus Striatum (PMID 27277809)
- NFE2L2 protein affects the reaction [Dimethyl Fumarate inhibits the reaction [1-Methyl-4-phenyl-1,2,3,6-tetrahydropyridine results in decreased dopamine biosynthetic process]], in Corpus Striatum (PMID 27277809)
- tetrakis(N-methyl-4-pyridiniumyl)porphine manganese(III) complex inhibits the reaction [1-Methyl-4-phenyl-1,2,3,6-tetrahydropyridine results in decreased dopamine biosynthetic process], in Corpus Striatum (PMID 23562983)
- 1-Methyl-4-phenyl-1,2,3,6-tetrahydropyridine results in decreased dopamine catabolic process, in Brain (PMID 27182044)
- 1,2-Dihydroxybenzene-3,5-Disulfonic Acid Disodium Salt inhibits the reaction [[1-Methyl-4-phenyl-1,2,3,6-tetrahydropyridine affects dopamine metabolic process] which results in decreased abundance of Dopamine], in Hippocampus (PMID 33368846)
- 1-Methyl-4-phenyl-1,2,3,6-tetrahydropyridine affects dopamine metabolic process, in Substantia Nigra (PMID 28092019, 28978077, 32968928)
- 1-Methyl-4-phenyl-1,2,3,6-tetrahydropyridine affects dopamine metabolic process, in Hippocampus (PMID 28978077, 33368846)
- 1-Methyl-4-phenyl-1,2,3,6-tetrahydropyridine affects dopamine metabolic process, in Corpus Striatum (PMID 28092019, 33359019)
- [1-Methyl-4-phenyl-1,2,3,6-tetrahydropyridine affects dopamine metabolic process] which results in decreased abundance of 3,4-Dihydroxyphenylacetic Acid, in Corpus Striatum (PMID 33359019)
- [1-Methyl-4-phenyl-1,2,3,6-tetrahydropyridine affects dopamine metabolic process] which results in decreased abundance of 3,4-Dihydroxyphenylacetic Acid, in Substantia Nigra (PMID 38016618)
- [1-Methyl-4-phenyl-1,2,3,6-tetrahydropyridine affects dopamine metabolic process] which results in decreased abundance of Dopamine, in Substantia Nigra (PMID 28092019, 28978077, 32968928)
- [1-Methyl-4-phenyl-1,2,3,6-tetrahydropyridine affects dopamine metabolic process] which results in decreased abundance of Dopamine, in Hippocampus (PMID 28978077, 33368846)
- [1-Methyl-4-phenyl-1,2,3,6-tetrahydropyridine affects dopamine metabolic process] which results in decreased abundance of Dopamine, in Corpus Striatum (PMID 28092019, 33359019)
- [1-Methyl-4-phenyl-1,2,3,6-tetrahydropyridine affects dopamine metabolic process] which results in decreased abundance of Dopamine metabolite, in Corpus Striatum (PMID 33359019)
- [[1-Methyl-4-phenyl-1,2,3,6-tetrahydropyridine affects dopamine metabolic process] which results in decreased abundance of Dopamine metabolite] which results in decreased abundance of 3,4-Dihydroxyphenylacetic Acid, in Corpus Striatum (PMID 33359019)
- [[1-Methyl-4-phenyl-1,2,3,6-tetrahydropyridine affects dopamine metabolic process] which results in decreased abundance of Dopamine metabolite] which results in decreased abundance of Homovanillic Acid, in Corpus Striatum (PMID 33359019)
- [1-Methyl-4-phenyl-1,2,3,6-tetrahydropyridine affects dopamine metabolic process] which results in decreased abundance of Homovanillic Acid, in Corpus Striatum (PMID 33359019)
- [1-Methyl-4-phenyl-1,2,3,6-tetrahydropyridine affects dopamine metabolic process] which results in decreased abundance of Homovanillic Acid, in Substantia Nigra (PMID 38016618)
- [1-Methyl-4-phenyl-1,2,3,6-tetrahydropyridine co-treated with Probenecid] affects dopamine metabolic process, in Corpus Striatum (PMID 28807673)
- [[1-Methyl-4-phenyl-1,2,3,6-tetrahydropyridine co-treated with Probenecid] affects dopamine metabolic process] which results in decreased abundance of 3,4-Dihydroxyphenylacetic Acid, in Corpus Striatum (PMID 28807673)
- [[1-Methyl-4-phenyl-1,2,3,6-tetrahydropyridine co-treated with Probenecid] affects dopamine metabolic process] which results in decreased abundance of Dopamine, in Corpus Striatum (PMID 28807673)
- [[1-Methyl-4-phenyl-1,2,3,6-tetrahydropyridine co-treated with Probenecid] affects dopamine metabolic process] which results in decreased abundance of Homovanillic Acid, in Corpus Striatum (PMID 28807673)
- [1-Methyl-4-phenyl-1,2,3,6-tetrahydropyridine results in decreased dopamine metabolic process] which results in decreased abundance of Dopamine, in Corpus Striatum (PMID 27235848)
- 1-Methyl-4-phenyl-1,2,3,6-tetrahydropyridine results in increased dopamine metabolic process, in Corpus Striatum (PMID 23943375, 30236862)
- 1-Methyl-4-phenyl-1,2,3,6-tetrahydropyridine results in increased dopamine metabolic process, in Substantia Nigra (PMID 24103762)
- [1-Methyl-4-phenyl-1,2,3,6-tetrahydropyridine results in increased dopamine metabolic process] which results in decreased abundance of 3,4-Dihydroxyphenylacetic Acid, in Corpus Striatum (PMID 23943375)
- [1-Methyl-4-phenyl-1,2,3,6-tetrahydropyridine results in increased dopamine metabolic process] which results in decreased abundance of 3,4-Dihydroxyphenylacetic Acid, in Substantia Nigra (PMID 24103762)
- [1-Methyl-4-phenyl-1,2,3,6-tetrahydropyridine results in increased dopamine metabolic process] which results in decreased abundance of Dopamine, in Corpus Striatum (PMID 23943375, 30236862)
- [1-Methyl-4-phenyl-1,2,3,6-tetrahydropyridine results in increased dopamine metabolic process] which results in decreased abundance of Dopamine, in Substantia Nigra (PMID 24103762)
- [1-Methyl-4-phenyl-1,2,3,6-tetrahydropyridine results in increased dopamine metabolic process] which results in decreased abundance of Homovanillic Acid, in Corpus Striatum (PMID 23943375)
- [1-Methyl-4-phenyl-1,2,3,6-tetrahydropyridine results in increased dopamine metabolic process] which results in decreased abundance of Homovanillic Acid, in Substantia Nigra (PMID 24103762)
- 3-(1-azepanylsulfonyl)-N-(3-bromphenyl)benzamide inhibits the reaction [[1-Methyl-4-phenyl-1,2,3,6-tetrahydropyridine results in decreased dopamine metabolic process] which results in decreased abundance of Dopamine], in Corpus Striatum (PMID 27235848)
- (3R)-((2,3-dihydro-5-methyl-3-((4-morpholinyl)methyl)pyrrolo-(1,2,3-de)-1,4-benzoxazin-6-yl)(1-naphthalenyl))methanone inhibits the reaction [[1-Methyl-4-phenyl-1,2,3,6-tetrahydropyridine affects dopamine metabolic process] which results in decreased abundance of Dopamine], in Corpus Striatum (PMID 28092019)
- (3R)-((2,3-dihydro-5-methyl-3-((4-morpholinyl)methyl)pyrrolo-(1,2,3-de)-1,4-benzoxazin-6-yl)(1-naphthalenyl))methanone inhibits the reaction [[1-Methyl-4-phenyl-1,2,3,6-tetrahydropyridine affects dopamine metabolic process] which results in decreased abundance of Dopamine], in Substantia Nigra (PMID 28092019)
- AM 1241 inhibits the reaction [[1-Methyl-4-phenyl-1,2,3,6-tetrahydropyridine affects dopamine metabolic process] which results in decreased abundance of Dopamine], in Substantia Nigra (PMID 28978077)
- AM 1241 inhibits the reaction [[1-Methyl-4-phenyl-1,2,3,6-tetrahydropyridine affects dopamine metabolic process] which results in decreased abundance of Dopamine], in Hippocampus (PMID 28978077)
- baicalin inhibits the reaction [[1-Methyl-4-phenyl-1,2,3,6-tetrahydropyridine affects dopamine metabolic process] which results in decreased abundance of 3,4-Dihydroxyphenylacetic Acid], in Substantia Nigra (PMID 38016618)
- baicalin inhibits the reaction [[1-Methyl-4-phenyl-1,2,3,6-tetrahydropyridine affects dopamine metabolic process] which results in decreased abundance of Dopamine], in Substantia Nigra (PMID 38016618)
- baicalin inhibits the reaction [[1-Methyl-4-phenyl-1,2,3,6-tetrahydropyridine affects dopamine metabolic process] which results in decreased abundance of Homovanillic Acid], in Substantia Nigra (PMID 38016618)
- cyclohexyl carbamic acid 3'-carbamoylbiphenyl-3-yl ester inhibits the reaction [[1-Methyl-4-phenyl-1,2,3,6-tetrahydropyridine affects dopamine metabolic process] which results in decreased abundance of Dopamine], in Corpus Striatum (PMID 28092019)
- cyclohexyl carbamic acid 3'-carbamoylbiphenyl-3-yl ester inhibits the reaction [[1-Methyl-4-phenyl-1,2,3,6-tetrahydropyridine affects dopamine metabolic process] which results in decreased abundance of Dopamine], in Substantia Nigra (PMID 28092019)
- geraniol inhibits the reaction [1-Methyl-4-phenyl-1,2,3,6-tetrahydropyridine results in increased dopamine metabolic process], in Corpus Striatum (PMID 23943375)
- geraniol inhibits the reaction [1-Methyl-4-phenyl-1,2,3,6-tetrahydropyridine results in increased dopamine metabolic process], in Substantia Nigra (PMID 24103762)
- geraniol inhibits the reaction [[1-Methyl-4-phenyl-1,2,3,6-tetrahydropyridine results in increased dopamine metabolic process] which results in decreased abundance of 3,4-Dihydroxyphenylacetic Acid], in Corpus Striatum (PMID 23943375)
